Transcriptional regulator LovE (gene LOVE, UniProt Q9Y7D3, HMDBP13619); also called Lovastatin biosynthesis cluster protein E

Organism: Aspergillus terreus
Specific function: Transcription factor that regulates the expression of the he gene cluster that mediates the biosynthesis of lovastatin (also known as mevinolin, mevacor or monacolin K), a hypolipidemic inhibitor of (3S)-hydroxymethylglutaryl-coenzyme A (HMG-CoA) reductase (HMGR).
Domains: Zn_clus (PF00172)

Associated metabolites
HMG-CoA

Gene Ontology
Cellular component: nucleus
Molecular function: DNA-binding transcription factor activity, RNA polymerase II-specific; DNA binding; zinc ion binding

References
PMID 10334994, PMID 6933445, PMID 29236027, PMID 29932104, PMID 19781329, PMID 18414850